Pathway figure: Possible pathway of one-pot oxidative cyclization of Alpha-halogenated ketoximes and 1,3-dicarbonyl compounds
Paper: Oxime radicals: generation, properties and application in organic synthesis. Igor B Krylov, et al. Beilstein J Org Chem. 2020;16:1234-1276. PMC7277713, S31
Text mining of the figure suggests these Homo sapiens genes: NBPF10

Caption: Possible pathway of one-pot oxidative cyclization of α-halogenated ketoximes and 1,3-dicarbonyl compounds.
